# 2-Hydroxy-3-phenylpropenoate
KEGG compound C02763
Also called: enol-Phenylpyruvate; enol-Phenylpyruvic acid; enol-alpha-Ketohydrocinnamic acid

## Properties
* Formula: C9H8O3
* Exact mass: 164.0473
* Mol weight: 164.16

## Reactions
* Phenylpyruvate <=> 2-Hydroxy-3-phenylpropenoate (R01378, EC 5.3.2.1)

## Pathways
* Phenylalanine metabolism (map00360)
* Metabolic pathways (map01100)

## Cross-references
* PubChem: 5719
* ChEBI: 16815 32815
* J-GLOBAL: J899.575C
